enabled by elovl2 (D. rerio)
GO-CAM causal activity model. Organism: Danio rerio.
Gene products: elovl2

Activities:
1. activity of elovl2 [mutant phenotype: PMID 32880080]
   is causally upstream of or within long-chain fatty acid biosynthetic process [mutant phenotype: PMID 32880080]